MNXR165579: acyl-phosphate--hexose phosphotransferase

Reaction: a D-hexose phosphate + a carboxylate = an acyl phosphate + a D-hexose
Not balanced or not checked.
Compounds:
- a D-hexose phosphate (MNXM1094688; chebi:140159)
- a carboxylate (MNXM739611; chebi:29067), CO2*, charge -1, SMILES [*]C(=O)[O-]
- an acyl phosphate (MNXM1999; chebi:59918), CO5P*, charge -2, SMILES [*]C(=O)OP(=O)([O-])[O-]
- a D-hexose (MNXM727749; chebi:4194)
EC numbers: 2.7.1.61 (acyl-phosphate--hexose phosphotransferase)

The same reaction in each source database:
- Rhea 13077: a D-hexose + an acyl phosphate = a D-hexose phosphate + a carboxylate + H(+)
